Reaction: 4-fluoromuconolactone lactonohydrolase
KEGG reaction R08121

Equation
4-Fluoromuconolactone + H2O <=> 2-Maleylacetate + Hydrofluoric acid

Compounds
H2O (C00001, H2O)
2-Maleylacetate (C02222, C6H6O5)
4-Fluoromuconolactone (C16476, C6H5FO4)
Hydrofluoric acid (C16487, HF)

Substrate-product pairs
2-Maleylacetate / 4-Fluoromuconolactone (RC01906)

Pathways
Fluorobenzoate degradation (map00364)
Metabolic pathways (map01100)
Microbial metabolism in diverse environments (map01120)

Enzymes
carboxymethylenebutenolidase (EC 3.1.1.45)

Orthologs
carboxymethylenebutenolidase (clcD, K01061): human CMBL; budding yeast YDL086W; Arabidopsis AT2G32520; E. coli ysgA
